Regulator: ERBB3 (erb-b2 receptor tyrosine kinase 3)
Species: Homo sapiens
Database: CollecTRI2
Regulator class: other regulator or complex
Content: signed links from curated resources and from text mining of abstracts (ExTRI2); counts in brackets are statements of an increase or a decrease

Activated targets (1):
- AR (androgen receptor): SIGNOR (2 up, 0 down); PMID 15542423
